Curated chemical-gene interactions, Comparative Toxicogenomics Database
Organism: Canis lupus familiaris

Interactions in context:
- [delta-hexachlorocyclohexane results in decreased activity of CDIPT protein] which results in decreased abundance of the compound (PMID 2579070)
- [Hexachlorocyclohexane affects the activity of CDIPT protein] which results in decreased abundance of the compound (PMID 2579070)
- [Inositol promotes the reaction [CDIPT protein results in increased metabolism of Cytidine Diphosphate Diglycerides]] which results in increased abundance of the compound (PMID 2579070)

Compound: Cytidine Monophosphate (MeSH D003568)
